thioredoxin pathway

Source: MetaCyc pathway diagram

Identifier: THIOREDOX-PWY

Processes:
1. A + a reduced thioredoxin => A(H2) + an oxidized thioredoxin
2. an oxidized thioredoxin + NADPH + H+ <=> NADP+ + a reduced thioredoxin
   catalysed by: NADPH thioredoxin reductase; TrxB; TrxB (needs or is activated by FAD) (inhibited by arsenite, p-mercuribenzoate, dichlorocadmium, hydrogen cyanide)
